Organism: Thermosynechococcus vestitus (strain NIES-2133 / IAM M-273 / BP-1)

Member: D-alanine--D-alanine ligase, gene ddl (tll0523), UniProt Q8DLH0, EC 6.3.2.4
  2 D-alanine + ATP = D-alanyl-D-alanine + ADP + phosphate + H(+) [RHEA:11224]
  Cofactors: Mg(2+), Mn(2+)
  Location: Cytoplasm
  Evidence for the pathway: by sequence model
Member: Phospho-N-acetylmuramoyl-pentapeptide-transferase, gene mraY (tll0971), UniProt Q8DK95, EC 2.7.8.13
  UDP-N-acetyl-alpha-D-muramoyl-L-alanyl-gamma-D-glutamyl-meso-2,6-diaminopimeloyl-D-alanyl-D-alanine + di-trans,octa-cis-undecaprenyl phosphate = di-trans,octa-cis-undecaprenyl diphospho-N-acetyl-alpha-D-muramoyl-L-alanyl-D-glutamyl-meso-2,6-diaminopimeloyl-D-alanyl-D-alanine + UMP [RHEA:28386]
  Cofactors: Mg(2+)
  Location: Cell inner membrane; Multi-pass membrane protein
  Evidence for the pathway: by sequence model
Member: UDP-N-acetylglucosamine 1-carboxyvinyltransferase, gene murA (tll0780), UniProt Q8DKS7, EC 2.5.1.7
  phosphoenolpyruvate + UDP-N-acetyl-alpha-D-glucosamine = UDP-N-acetyl-3-O-(1-carboxyvinyl)-alpha-D-glucosamine + phosphate [RHEA:18681]
  Location: Cytoplasm
  Evidence for the pathway: by sequence model
Member: UDP-N-acetylenolpyruvoylglucosamine reductase, gene murB (tll0370), UniProt Q8DLV6, EC 1.3.1.98
  UDP-N-acetyl-alpha-D-muramate + NADP(+) = UDP-N-acetyl-3-O-(1-carboxyvinyl)-alpha-D-glucosamine + NADPH + H(+) [RHEA:12248]
  Cofactors: FAD
  Location: Cytoplasm
  Evidence for the pathway: by sequence model
Member: UDP-N-acetylmuramate--L-alanine ligase, gene murC (tll0371), UniProt Q8DLV5, EC 6.3.2.8
  UDP-N-acetyl-alpha-D-muramate + L-alanine + ATP = UDP-N-acetyl-alpha-D-muramoyl-L-alanine + ADP + phosphate + H(+) [RHEA:23372]
  Location: Cytoplasm
  Function: Cell wall formation.
  Evidence for the pathway: by sequence model
Member: UDP-N-acetylmuramoylalanine--D-glutamate ligase, gene murD (tll0073), UniProt Q8DMN8, EC 6.3.2.9
  UDP-N-acetyl-alpha-D-muramoyl-L-alanine + D-glutamate + ATP = UDP-N-acetyl-alpha-D-muramoyl-L-alanyl-D-glutamate + ADP + phosphate + H(+) [RHEA:16429]
  Location: Cytoplasm
  Evidence for the pathway: by sequence model
Member: UDP-N-acetylmuramoyl-L-alanyl-D-glutamate--2,6-diaminopimelate ligase, gene murE (tlr1239), UniProt Q8DJI4, EC 6.3.2.13
  UDP-N-acetyl-alpha-D-muramoyl-L-alanyl-D-glutamate + meso-2,6-diaminopimelate + ATP = UDP-N-acetyl-alpha-D-muramoyl-L-alanyl-gamma-D-glutamyl-meso-2,6-diaminopimelate + ADP + phosphate + H(+) [RHEA:23676]
  Cofactors: Mg(2+)
  Location: Cytoplasm
  Evidence for the pathway: by sequence model
Member: UDP-N-acetylglucosamine--N-acetylmuramyl-(pentapeptide) pyrophosphoryl-undecaprenol N-acetylglucosamine transferase, gene murG (tlr1809), UniProt Q8DHY4, EC 2.4.1.227
  di-trans,octa-cis-undecaprenyl diphospho-N-acetyl-alpha-D-muramoyl-L-alanyl-D-glutamyl-meso-2,6-diaminopimeloyl-D-alanyl-D-alanine + UDP-N-acetyl-alpha-D-glucosamine = di-trans,octa-cis-undecaprenyl diphospho-[N-acetyl-alpha-D-glucosaminyl-(1->4)]-N-acetyl-alpha-D-muramoyl-L-alanyl-D-glutamyl-meso-2,6-diaminopimeloyl-D-alanyl-D-alanine + UDP + H(+) [RHEA:31227]
  Location: Cell inner membrane; Peripheral membrane protein; Cytoplasmic side
  Evidence for the pathway: by sequence model

Pathway: peptidoglycan biosynthesis (cell wall biogenesis) in Thermosynechococcus vestitus (strain NIES-2133 / IAM M-273 / BP-1).
